Trans-cinnamate biosynthesis in Trichormus variabilis (strain ATCC 29413 / PCC 7937) (Anabaena variabilis)

Class: Phenylpropanoid metabolism

Sub-pathway: trans-cinnamate from L-phenylalanine
Step 1 of 1: Phenylalanine ammonia-lyase, gene Ava_3988, UniProt Q3M5Z3, EC 4.3.1.24
  L-phenylalanine = (E)-cinnamate + NH4(+) [RHEA:21384] PMID:17240984, PMID:18556022
  Location: Cytoplasm
  Function: Catalyzes the non-oxidative deamination of L-phenylalanine to form trans-cinnamic acid, the first step in the phenylpropanoid pathway.
